STK16
Type: protein
Organism: Homo sapiens
Identifier: O75716
Protein name: Serine/threonine-protein kinase 16

Curated causal relations that act on it:
- STK16 (Serine/threonine-protein kinase 16) acts, with unknown effect, on STK16 by phosphorylation at Tyr198 (AQRCTISyRAPELFS), Thr185 (EGSRQALtLQDWAAQ), Ser197 (AAQRCTIsYRAPELF).
  Evidence (PMID 18184589; in vitro): Indeed, our kinetic analysis of MPSK1 autophosphorylation showed that autophosphorylation is a slow process and that two of the three identified sites are largely buried in unphosphorylated MPSK1. However, two autophosphorylation sites are located in the P + 1 loop and phosphorylation at these locations might affect substrate recognition.